Important steps in cholesterol synthesis and homeostasis
Physiology and Pathophysiology of Steroid Biosynthesis, Transport and Metabolism in the Human Placenta. Waranya Chatuphonprasert, et al. Front Pharmacol. 2018;9:1027. PMC6144938, F3

Important steps in cholesterol synthesis and homeostasis. Cholesterol synthesis occurs via the mevalonate pathway and involves over 20 enzymes. It starts from acetyl-CoA in the cytosol, but all steps downstream of 3-hydroxy-3-methylglutaryl-coenzyme A (HMG-CoA) occur in the smooth endoplasmic reticulum. Lanosterol, the first sterol, feeds either into the Bloch pathway or the Kandutsch–Russell pathway. In these pathways, cholesterol is produced from either desmosterol or 7-dehydrocholesterol (7-DHC), by the enzymes 24-dehydrocholesterol reductase (DHCR24) and 7-dehydrocholesterol reductase (DHCR7), respectively. Gene mutations of the enzyme DHCR7 result in Smith-Lemli-Opitz syndrome, SLOS, with increased levels of cholesterol precursors and reduced levels of cholesterol. In the skin, 7-DHC can be converted to vitamin D by UVB light. Diverse oxysterols are produced enzymatically from cholesterol, its precursors but also during subsequent steroid hormone synthesis. The rate limiting step in cholesterol synthesis is catalyzed by 3 HMG-CoA reductase (HMGR). Cellular homeostasis of cholesterol is maintained by three distinct mechanisms (red arrows). (1) Regulation of HMGR activity and levels to control cholesterol biosynthesis occurs by feed-back inhibition, control of gene expression, rate of enzyme degradation, and phosphorylation–dephosphorylation. For example, the transcription factor sterol regulatory element-binding protein 2 (SREBP2) positively regulates the gene expression of HMGR. Rising cholesterol and oxysterol levels reduce the rate of cholesterol biosynthesis by modulating the activities of insulin-induced gene (INSIG) proteins. When activated, INSIG both promotes the ubiquitination and consequent destabilization of HMGR and inhibits the transcriptional activity of SREBP2 by retaining it in complex with SREBP cleavage-activating protein (SCAP) in the endoplasmic reticulum. (2) Rising cholesterol levels also activate acyl-coenzyme A:cholesterol acyltransferase (ACAT), which esterifies cholesterol leading to its sequestration in cytosolic lipid droplets. Through hydrolysis via the cholesteryl ester hydrolase (CEH) enzyme system, the cholesteryl esters can be reused later. (3) Regulation of cholesterol uptake and export via low-density lipoprotein (LDL)-receptor-mediated uptake and high-density lipoprotein HDL-mediated reverse transport, respectively. Oxysterols activate liver-X receptor (LXR) transcription factors, which positively regulate the transcription of proteins that drive cholesterol efflux from the cell (ABC transporter, ABCA1 and ABCG1), and sequester it in lipoprotein particles containing Apolipoprotein E (ApoE) in the circulatory system. Activation of oxysterol binding protein-related proteins (ORP) by oxysterols negatively regulates cholesterol efflux by promoting ABCA1 ubiquitination and degradation. Following binding of lipoprotein particles (LDL and HDL) to their respective receptors [LDLR, Scavenger receptor class B type 1 (SRB1)], they are internalized into endosomes. Alternatively, HDL particles can transfer cholesteryl esters to the plasma membrane (selective lipid uptake) without requirement for endocytosis. Within endosomes, Niemann-Pick C1 (NPC1) and NPC2 are critical for the egress of internalized cholesterol from endosomes; they act together to redistribute cholesterol to the ER. Statins are HMGR inhibitors. The net result of statin treatment is an increased cellular uptake of LDLs, since the intracellular synthesis of cholesterol is inhibited and cells are therefore dependent on extracellular sources of cholesterol.

Possible Homo sapiens genes, matched automatically to the figure's text: LDLR, ABCG1, SCAP, ABCA1, DHCR7, DHCR24, CYP11A1
